Working hypothesis: Schematic depicting presumptive pathway of nNOS regulation via ‘CHIP-HSP70-nNOS-ubiquitination Heterocomplex’ in the PVN of CHF rats
Degradation of nNOS in the PVN of Rats with Heart Failure: Role of CHIP. Tapan A. Patel, et al. Hypertension. 2025 Aug;82(8). PMC12266964, F6

Working hypothesis: Schematic depicting presumptive pathway of nNOS regulation via ‘CHIP-HSP70-nNOS-ubiquitination Heterocomplex’ in the PVN of CHF rats. Binding of PIN to nNOS in cytosol destabilizes nNOS dimers, which renders nNOS catalytically inactive, either by interfering with the assembly or dimer stability. The nNOS dimerization inhibitors like PIN or BH4 depletion increased nNOS as monomeric form that recruits HSP70 and CHIP to forms the ‘CHIP-HSP70-nNOS Heterocomplex’ that allows nNOS monomer inactivation. Inactive nNOS monomers are susceptible to ubiquitination and subsequent proteasomal degradation. This results in decreased levels of nNOS as well as NO production in the PVN during CHF causing an increase in sympathetic nerve activity (SNA). However, HSP90 doesn’t form nNOS-Heterocomplex with CHIP, and HSP90 is not involved in the CHIP-nNOS ubiquitination mediated nNOS regulation in the PVN

Automatic matches of the figure's words to Homo sapiens gene names (unchecked): HSP90AA1, HSP90B1, TRAP1, HSP90AB1, NOS1, GCH1, DYNLL1, HSPA1A, HSPA4, STUB1, SNAI1
